EC 1.3.7.12: red chlorophyll catabolite reductase (BRENDA) (part 2 of 3)
Reaction: primary fluorescent chlorophyll catabolite + 2 oxidized ferredoxin [iron-sulfur] cluster = red chlorophyll catabolite + 2 reduced ferredoxin [iron-sulfur] cluster + 2 H+

Protein in Capsicum annuum: gene RCCR [Hoertensteiner 1999]; RCCR (V5K6J8) (gene CaRCCR, cv. B12) [Xiao 2015]; RCCR (V5K6J8) [Muehlecker 2000]; RCCR (V5K6J8) (cv. Lafeng No. 1) [Wei 2019]; RCCR (V5K6J8) (cultivar Dangjo) [Du 2021]
Reaction and mechanism in Capsicum annuum: primary fluorescent chlorophyll catabolite + 2 oxidized ferredoxin [iron-sulfur] cluster = red chlorophyll catabolite + 2 reduced ferredoxin [iron-sulfur] cluster + 2 H+ (reaction pathway overview) [Hoertensteiner 1999]
Natural substrates and products in Capsicum annuum: red chlorophyll catabolite + 2 reduced ferredoxin [iron-sulfur] cluster + 2 H+ -> primary fluorescent chlorophyll catabolite + 2 oxidized ferredoxin [iron-sulfur] cluster [Hoertensteiner 1999, Muehlecker 2000]
Substrates and products in Capsicum annuum: red chlorophyll catabolite + 2 reduced ferredoxin [iron-sulfur] cluster + 2 H+ -> primary fluorescent chlorophyll catabolite + 2 oxidized ferredoxin [iron-sulfur] cluster (stereospecificity towards reduction of C1; product: two products identified as pFCC-1 and pFCC-2, that have identical constitutions but differ in the absolute configuration at C1) [Hoertensteiner 1999]; red chlorophyll catabolite + 2 reduced ferredoxin [iron-sulfur] cluster + 2 H+ -> primary fluorescent chlorophyll catabolite + 2 oxidized ferredoxin [iron-sulfur] cluster (product: i.e. Ca-pFCC-2, or 1-epi-FCC, or (1zeta,132R,17S,18S)-31,32-didehydro-1,4,5,10,17,18,20,22-octahydro-132-(methoxycarbonyl)-4,5-dioxo-4,5-secophytoporphyrin) [Muehlecker 2000]
Cofactors in Capsicum annuum: Ferredoxin [Hoertensteiner 1999, Xiao 2015, Muehlecker 2000]
Metals and ions in Capsicum annuum: Fe2+ (in iron sulfur cluster) [Hoertensteiner 1999]; iron sulfur cluster [Hoertensteiner 1999, Muehlecker 2000]
Inhibitors (-) in Capsicum annuum: O2 (RCC reductase is sensitive towards oxygen, in vitro primary fluorescent chlorophyll catabolite formation from red chlorophyll catabolite occurs only under anoxic conditions) [Hoertensteiner 1999]
Function in Capsicum annuum: evolution (RCC reductase activity can be demonstrated in mono- as well as in dicotyledons, and is also found in pteridophytes and gymnosperms. Within a plant family RCC reductases from different genera and species have the same stereospecificity) [Hoertensteiner 1999]; metabolism (leaf senescence is accompanied by the metabolism of chlorophyll to nonfluorescent catabolites (NCCs). The pathway of chlorophyll degradation comprises several reactions and includes the occurrence of intermediary catabolites. After removal of phytol and the central Mg atom from chlorophyll by chlorophyllase and Mg dechelatase, respectively, the porphyrin macrocycle of pheophorbide (Pheide) a is cleaved. This two-step reaction is catalyzed by Pheide a oxygenase and RCC reductase and yields a primary fluorescent catabolite (pFCC). After hydroxylation and additional species-specific modifications, FCCs are tautomerized nonenzymically to NCCs inside the vacuole) [Hoertensteiner 1999]; in contrast to the enzyme's O2 sensitivity, the coupled in vitro assay (formation of pFCC from Pheide a) requires oxygen for incorporation into the substrate. In the metabolic channelling of the two partial reactions, PaO creates an oxygen-depleted microenvironment which allows the action of RCC reductase [Hoertensteiner 1999]; evolution (the enzyme belongs to the ferredoxin-dependent bilin reductase family, FDBR, and contains two conserved acidic residue sites (Glu151 and Asp288), which are involved in catalysis and/or substrate binding) [Xiao 2015]; metabolism (opening the porphyrin macrocycle of pheophorbide a and forming the primary fluorescent chlorophyll catabolites are key steps in the chlorophyll catabolism pathway. These steps are catalyzed by pheophorbide a oxygenase and red chlorophyll catabolite reductase) [Xiao 2015]; physiological function (the enzyme is involved in defense responses to various stresses) [Xiao 2015]; evolution (red chlorophyll catabolite reductases appear to represent a phylogenetically early addition to the chlorophyll catabolic pathway. Two types of red chlorophyll-catabolite reductases (RCCR), named RCCR-type 1 and RCCR-type 2, appear to have evolved in higher plants. Chlorophyll catabolism in higher plants differs remarkably from that in the green alga by the formation of FCCs and NCCs) [Muehlecker 2000]; metabolism (in chlorophyll breakdown, the conversion of pheophorbide a to primary fluorescent chlorophyll catabolites is catalyzed by the joint action of the two enzymes PaO, a membrane-bound enzyme, and the soluble stroma enzyme RCCR. The former cleaves the porphyrin macrocycle oxidatively and produces a bound form of the intermediary catabolite (RCC), which seems to be reduced stereoselectively on the C20=C1 bond by the action of the reductase) [Muehlecker 2000]
Function in Capsicum annuum: the primary fluorescent chlorophyll catabolite Ca-FCC-2 from sweet pepper, Capsicum annuum, chromoplasts has similar optical properties, but is slightly less polar than the primary FCC from senescent cotyledons of oilseed rape, Brassica napus, determination of structure and constitution by fast-atom-bombardment mass spectra and homo- and heteronuclear magnetic resonance experiments. Two-dimensional homonuclear spectra of Ca-FCC-2 reveals it to differ from pFCC by the configuration at the methine atom C1, whose configuration results from the action of red chlorophyll catabolite reductase, RCCR. Structure analysis, overview [Muehlecker 2000]; physiological function (a major goal of chlorophyll breakdown merely concerns the detoxification of the green plant pigment which may be destructive otherwise as a photosensitizer to the regulated processes that occur during senescence) [Muehlecker 2000]; malfunction (chlorine dioxide (ClO2) , a class A1 safe disinfectant with strong bactericidal capacities used to preserve the quality of vegetables and fruits, delays reddening by suppressing the expression of certain genes associated with chlorophyll breakdown and carotenoid synthesis in harvested green peppers. The mechanism involves delayed degradation of chlorophyll and significantly reduced synthesis of capsanthin and beta-carotene. Additionally, the transcript levels of pheophytin pheophorbide hydrolase (PPH), pheophorbide a oxygenase (PAO), and red chlorophyll catabolite reductase (RCCR) genes, associated with chlorophyll breakdown, are inhibited by ClO2 treatment, and the relative expression of phytoene synthase (Psy), lycopene beta-cyclase enzyme (Lcyb), apsanthin/capsorubin synthase (Ccs), and beta-carotene hydroxygenase enzyme (Crtz) genes, associated with carotenoid synthesis, are suppressed) [Wei 2019]; malfunction (methylcyclopropene (1-MCP) and chlorine dioxide (ClO2) both inhibit the enzyme expression in green pepper. Synergistic inhibitory effect of 1-MCP and ClO2 treatment on chlorophyll degradation of green pepper fruit during storage, pheophytinase (PPH), pheophorbide a oxygenase (PAO), and red chlorophyll catabolite reductase (RCCR) are suppressed by all treatments , overview) [Du 2021]; metabolism (enzyme RCCR is involved in the chlorophyll breakdown pathway) [Du 2021]
Expression in Capsicum annuum: up-regulated (the enzyme is upregulated by abscisic acid, methyl jasmonate, and salicylic acid, and it is induced by high salinity and drought stress treatments. The enzyme expression is also slightly increased when the pepper plants are infected with Phytophthora capsici strain HX-9) [Xiao 2015]; down-regulated (enzyme expression is inhibited by chlorine dioxide) [Wei 2019]; down-regulated (1-methylcyclopropene (1-MCP) alone or in combination with chlorine dioxide (ClO2) on the chlorophyll degradation pathway of green pepper at the molecular level remains scarce. Green peppers treated with 1-MCP, ClO2 alone, and 1-MCP plus ClO2, respectively and stored at 20°C for 12 days, show that the 1-MCP + ClO2 combination is superior in inhibiting color changes, decreasing the respiration rate, and exhibiting chlorophyll content as compared with 1-MCP or ClO2 alone. Phenotype, overview. Methylcyclopropene (1-MCP) and chlorine dioxide (ClO2) both inhibit the RCCR enzyme expression in green pepper. Synergistic inhibitory effect of 1-MCP and ClO2 treatment on chlorophyll degradation of green pepper fruit during storage, pheophytinase (PPH), pheophorbide a oxygenase (PAO), and red chlorophyll catabolite reductase (RCCR) are suppressed by all treatments. ClO2 treatment dramatically downregulates the mRNA levels of CaRCCR at 3 and 6 d, overview) [Du 2021]
Localisation in Capsicum annuum: chloroplast [Xiao 2015, Wei 2019, Du 2021]; the deduced CaRCCR protein contains a chloroplast transit peptide with 37-amino acid residues, its cleavage site was located between P37 and M38. The deduced CaRCCR does not have a signal peptide region or transmembrane helix [Xiao 2015]; chromoplast [Muehlecker 2000]
Source tissue in Capsicum annuum: fruit (immature) [Xiao 2015]; leaf (highest enzyme expression level, the transcript level of CaRCCR is almost constant in the young leaves, fully expanded leaves, and senescent leaves) [Xiao 2015]; constitutive expression during all phases of development, analyses of tissue-specific expression and various stress-induced expression patterns of gene CaRCCR via quantitative real-time PCR [Xiao 2015]; root [Xiao 2015]; stem [Xiao 2015]; fruit [Muehlecker 2000, Wei 2019, Du 2021]; leaf [Wei 2019]
pH optimum in Capsicum annuum: 7 (assay at) [Muehlecker 2000]
Oxidation stability in Capsicum annuum: RCC reductase is sensitive towards oxygen, in vitro primary fluorescent chlorophyll catabolite formation from red chlorophyll catabolite occurs only under anoxic conditions [Hoertensteiner 1999]
Cloning in Capsicum annuum: gene CaRCCR, DNA and amino acid sequence determination and analysis, sequence comparisons and phylogenetic tree [Xiao 2015]; gene RCCR, quantitative RT-PCR enzyme expression analysis [Du 2021]
Names used in Capsicum annuum: RCC reductase [Hoertensteiner 1999]; RCCR [Xiao 2015, Muehlecker 2000, Wei 2019, Du 2021]; red chlorophyll catabolite reductase [Xiao 2015, Muehlecker 2000]; red-chlorophyll-catabolite reductase [Muehlecker 2000]; CaRCCR [Wei 2019, Du 2021]

Protein in Brassica napus: rccr (Q1ELT7) [Hörtensteiner 1998, Muehlecker 2000]; studied in [Rodoni 1997a]; gene RCCR [Hoertensteiner 1999]; rccr (Q1ELT7) (gene RCCR) [Hoertensteiner 2000]
Reaction and mechanism in Brassica napus: primary fluorescent chlorophyll catabolite + 2 oxidized ferredoxin [iron-sulfur] cluster = red chlorophyll catabolite + 2 reduced ferredoxin [iron-sulfur] cluster + 2 H+ (reaction pathway overview) [Hoertensteiner 1999]
Natural substrates and products in Brassica napus: red chlorophyll catabolite + 2 reduced ferredoxin [iron-sulfur] cluster + 2 H+ -> primary fluorescent chlorophyll catabolite + 2 oxidized ferredoxin [iron-sulfur] cluster [Hörtensteiner 1998, Muehlecker 2000, Hoertensteiner 2000]; the enzyme is involved in breakdown of chlorophyll [Rodoni 1997a]; in pFCC-1 of Brassica napus as well as in Chlorella protothecoides 18O is only found in the formyl group of pyrrole B, and hence the respective enzymes are monooxygenases. The lactam oxygen in pyrrole A is most probably derived from H2O [Hoertensteiner 1999]; red chlorophyll catabolite + 2 reduced ferredoxin [iron-sulfur] cluster + 2 H+ -> primary fluorescent chlorophyll catabolite + 2 oxidized ferredoxin [iron-sulfur] cluster (two atoms of oxygen are introduced into RCC, pFCC-1 and the corresponding red catabolites of Chlorella protothecoides and production of pFCC-1 from Pheide a requires dioxygen) [Hoertensteiner 1999]
Substrates and products in Brassica napus: red chlorophyll catabolite + 2 reduced ferredoxin [iron-sulfur] cluster + 2 H+ -> primary fluorescent chlorophyll catabolite + 2 oxidized ferredoxin [iron-sulfur] cluster (product: product epimer Bn-FCC-2) [Hörtensteiner 1998]; red chlorophyll catabolite + 2 reduced ferredoxin [iron-sulfur] cluster + 2 H+ -> primary fluorescent chlorophyll catabolite + 2 oxidized ferredoxin [iron-sulfur] cluster (two atoms of oxygen are introduced into RCC, pFCC-1 and the corresponding red catabolites of Chlorella protothecoides and production of pFCC-1 from Pheide a requires dioxygen, stereospecificity towards reduction of C1) [Hoertensteiner 1999]; red chlorophyll catabolite + 2 reduced ferredoxin [iron-sulfur] cluster + 2 H+ -> primary fluorescent chlorophyll catabolite + 2 oxidized ferredoxin [iron-sulfur] cluster (a red tetrapyrrole; product: two different fluorescent chlorophyll catabolites are formed from red chlorophyll catabolite and identified as primary fluorescent chlorophyll catabolite and its C1 epimer, 1-epi-pFCC) [Hoertensteiner 2000]
Cofactors in Brassica napus: Ferredoxin [Hörtensteiner 1998, Hoertensteiner 1999, Muehlecker 2000, Hoertensteiner 2000]; Ferredoxin (required) [Rodoni 1997a]
Metals and ions in Brassica napus: Fe2+ (in iron sulfur cluster) [Hoertensteiner 1999]; iron sulfur cluster [Hoertensteiner 1999, Muehlecker 2000]
Inhibitors (-) in Brassica napus: O2 (RCC reductase is sensitive towards oxygen, in vitro primary fluorescent chlorophyll catabolite formation from red chlorophyll catabolite occurs only under anoxic conditions) [Hoertensteiner 1999]
Function in Brassica napus: metabolism (The key step in Chl breakdown in green plants, the cleavage reaction of the porphinoid macrocycle, is catalyzed by an oxygenase that specifically recognizes pheophorbide a (Pheide a). The conversion of Pheide a to a primary blue fluorescent catabolite (pFCC) requires the joint action of PaO and the soluble stroma-located enzyme RCC reductase that reduces the intermediary red catabolite (RCC) to pFCC, structures of breakdown products of chlorophyll, overview) [Hörtensteiner 1998]; physiological function (the conversion of Pheide a to a primary blue fluorescent catabolite (pFCC) requires the joint action of PaO and a soluble stroma-located enzyme that reduces an intermediary red catabolite (RCC) to pFCC. Both PaO and RCC reductase require reduced ferredoxin as reductant. Although RCC reductase is present at all stages of development and in all tissues examined, PaO seems to occur in gerontoplasts exclusively) [Hörtensteiner 1998]; evolution (RCC reductase activity can be demonstrated in mono- as well as in dicotyledons, and is also found in pteridophytes and gymnosperms. Within a plant family RCC reductases from different genera and species have the same stereospecificity) [Hoertensteiner 1999]; metabolism (leaf senescence is accompanied by the metabolism of chlorophyll (Chl) to nonfluorescent catabolites (NCCs). The pathway of Chl degradation comprises several reactions and includes the occurrence of intermediary catabolites. After removal of phytol and the central Mg atom from Chl by chlorophyllase and Mg dechelatase, respectively, the porphyrin macrocycle of pheophorbide (Pheide) a is cleaved. This two-step reaction is catalyzed by Pheide a oxygenase and RCC reductase and yields a primary fluorescent catabolite (pFCC). Two atoms of oxygen are introduced into RCC, pFCC-1 and the corresponding red catabolites of Chlorella protothecoides and production of pFCC-1 from Pheide a requires dioxygen. After hydroxylation and additional species-specific modifications, FCCs are tautomerized nonenzymically to NCCs inside the vacuole) [Hoertensteiner 1999]; in contrast to the enzyme's O2 sensitivity, the coupled in vitro assay (formation of pFCC from Pheide a) requires oxygen for incorporation into the substrate. In the metabolic channelling of the two partial reactions, PaO creates an oxygen-depleted microenvironment which allows the action of RCC reductase [Hoertensteiner 1999]; evolution (red chlorophyll catabolite reductases appear to represent a phylogenetically early addition to the chlorophyll catabolic pathway. Two types of red chlorophyll-catabolite reductases (RCCR), named RCCR-type 1 and RCCR-type 2, appear to have evolved in higher plants. Chlorophyll catabolism in higher plants differs remarkably from that in the green algae by the formation of FCCs and NCCs) [Muehlecker 2000]
Function in Brassica napus: metabolism (in chlorophyll breakdown, the conversion of pheophorbide a to primary fluorescent chlorophyll catabolites is catalyzed by the joint action of the two enzymes PaO, a membrane-bound enzyme, and the soluble stroma enzyme RCCR. The former cleaves the porphyrin macrocycle oxidatively and produces a bound form of the intermediary catabolite (RCC), which seems to be reduced stereoselectively on the C20=C1 bond by the action of the reductase) [Muehlecker 2000]; the primary fluorescent chlorophyll catabolite Ca-FCC-2 from sweet pepper, Capsicum annuum, chromoplasts has similar optical properties, but is slightly less polar than the primary FCC from senescent cotyledons of oilseed rape, Brassica napus, determination of structure and constitution by fast-atom-bombardment mass spectra and homo- and heteronuclear magnetic resonance experiments. Two-dimensional homonuclear spectra of Ca-FCC-2 reveals it to differ from pFCC by the configuration at the methine atom C1, whose configuration results from the action of red chlorophyll catabolite reductase, RCCR. Structure analysis, overview [Muehlecker 2000]; physiological function (a major goal of chlorophyll breakdown merely concerns the detoxification of the green plant pigment which may be destructive otherwise as a photosensitizer to the regulated processes that occur during senescence) [Muehlecker 2000]; metabolism (in the chlorophyll breakdown pathway, the key reaction which causes loss of green color in leaf senescence is catalyzed in a two-step reaction by pheophorbide an oxygenase and red chlorophyll catabolite reductase. Red chlorophyll catabolite, RCC, the primary product of oxygenolytic Pheide a cleavage by pheophorbide a oxygenase, PaO, is subsequently reduced to primary fluorescent chlorophyll catabolite by red chlorophyll catabolite reductase, RCCR. RCC appears not to be released from PaO, but is directly reduced to pFCC by RCCR, suggesting a close physical contact between the two protein components during catalysis and metabolic channeling of the red intermediate. Both partial reactions require reduced ferredoxin as the source of electrons, whereby ferredoxin is kept in the reduced state either by photosystem I or the pentose phosphate cycle. Since the PaO reaction is accompanied by the incorporation of two oxygen atoms and RCCR activity is sensitive to oxygen, the interaction of PaO and RCCR is a prerequisite for RCCR action) [Hoertensteiner 2000]; physiological function (Chlorophyll degradation is not only an integral part of leaf senescence or fruit ripening, but in several species, such as oilseed rape, also occurs in maturing seeds, significance of the chlorophyll breakdown pathway in respect to chlorophyll degradation during Brassica napus seed development) [Hoertensteiner 2000]
Localisation in Brassica napus: chloroplast stroma [Hörtensteiner 1998]; gerontoplast stroma [Hörtensteiner 1998]; chloroplast (stroma protein) [Rodoni 1997a]; chloroplast stroma (RCC reductase is a soluble protein of the stroma) [Hoertensteiner 1999]; gerontoplast stroma (RCC reductase is a soluble protein of the stroma) [Hoertensteiner 1999]; chloroplast [Hoertensteiner 2000]; gerontoplast [Hoertensteiner 2000]
Source tissue in Brassica napus: cotyledon [Rodoni 1997a]; leaf [Rodoni 1997a]; cotyledon (senescent cotyledons) [Hoertensteiner 1999]; cotyledon (senescent, degreened) [Muehlecker 2000]; cotyledon (senescent) [Hoertensteiner 2000]; seed [Hoertensteiner 2000]
Oxidation stability in Brassica napus: RCC reductase is sensitive towards oxygen, in vitro primary fluorescent chlorophyll catabolite formation from red chlorophyll catabolite occurs only under anoxic conditions [Hoertensteiner 1999]; RCCR activity is sensitive to oxygen [Hoertensteiner 2000]
Names used in Brassica napus: RCC reductase [Hörtensteiner 1998, Hoertensteiner 1999]; RCCR [Muehlecker 2000, Hoertensteiner 2000]; red chlorophyll catabolite reductase [Muehlecker 2000]; red-chlorophyll-catabolite reductase [Muehlecker 2000]

Protein in Phaseolus vulgaris: gene RCCR [Hoertensteiner 1999]; PHAVU_008G280300g (V7BA09) (wild-type cultivar Dalong 1) [Hu 2020]
Reaction and mechanism in Phaseolus vulgaris: primary fluorescent chlorophyll catabolite + 2 oxidized ferredoxin [iron-sulfur] cluster = red chlorophyll catabolite + 2 reduced ferredoxin [iron-sulfur] cluster + 2 H+ (reaction pathway overview) [Hoertensteiner 1999]
Natural substrates and products in Phaseolus vulgaris: red chlorophyll catabolite + 2 reduced ferredoxin [iron-sulfur] cluster + 2 H+ -> primary fluorescent chlorophyll catabolite + 2 oxidized ferredoxin [iron-sulfur] cluster [Hoertensteiner 1999]
Substrates and products in Phaseolus vulgaris: red chlorophyll catabolite + 2 reduced ferredoxin [iron-sulfur] cluster + 2 H+ -> primary fluorescent chlorophyll catabolite + 2 oxidized ferredoxin [iron-sulfur] cluster (stereospecificity towards reduction of C1) [Hoertensteiner 1999]
Cofactors in Phaseolus vulgaris: Ferredoxin [Hoertensteiner 1999]
Metals and ions in Phaseolus vulgaris: Fe2+ (in iron sulfur cluster) [Hoertensteiner 1999]; iron sulfur cluster [Hoertensteiner 1999]
Inhibitors (-) in Phaseolus vulgaris: O2 (RCC reductase is sensitive towards oxygen, in vitro primary fluorescent chlorophyll catabolite formation from red chlorophyll catabolite occurs only under anoxic conditions) [Hoertensteiner 1999]
Function in Phaseolus vulgaris: evolution (RCC reductase activity can be demonstrated in mono- as well as in dicotyledons, and is also found in pteridophytes and gymnosperms. Within a plant family RCC reductases from different genera and species have the same stereospecificity) [Hoertensteiner 1999]; metabolism (leaf senescence is accompanied by the metabolism of chlorophyll to nonfluorescent catabolites (NCCs). The pathway of chlorophyll degradation comprises several reactions and includes the occurrence of intermediary catabolites. After removal of phytol and the central Mg atom from chlorophyll by chlorophyllase and Mg dechelatase, respectively, the porphyrin macrocycle of pheophorbide (Pheide) a is cleaved. This two-step reaction is catalyzed by Pheide a oxygenase and RCC reductase and yields a primary fluorescent catabolite (pFCC). After hydroxylation and additional species-specific modifications, FCCs are tautomerized nonenzymically to NCCs inside the vacuole) [Hoertensteiner 1999]; in contrast to the enzyme's O2 sensitivity, the coupled in vitro assay (formation of pFCC from Pheide a) requires oxygen for incorporation into the substrate. In the metabolic channelling of the two partial reactions, PaO creates an oxygen-depleted microenvironment which allows the action of RCC reductase [Hoertensteiner 1999]; malfunction (expression levels of red chlorophyll catabolite reductase (RCCR) is strongly enhanced at an early stage (2 cm long) in wild-type but not in green pod mutants. The expression levels of genes involved in cellulose synthesis is inhibited by the pod degreening. Metabolomic profiling shows that the content of most flavonoid, flavones, and isoflavonoid is decreased during pod development, but the content of afzelechin, taxifolin, dihydrokaempferol, and cyanidin 3-O-rutinoside is remarkably increased in both wild-type and green pod mutant. Analysis of transcriptome and metabolome of the yellow pod cultivar of the common bean golden hook ecotype and its green pod mutants yielded via gamma radiation, phenotypes, overview) [Hu 2020]; physiological function (red chlorophyll catabolite reductase (RCCR) is involved in chlorophyll degradation) [Hu 2020]
Expression in Phaseolus vulgaris: up-regulated (expression levels of red chlorophyll catabolite reductase (RCCR) are enhanced at an early stage (2 cm long) in wild-type but not in green pod mutants) [Hu 2020]
Localisation in Phaseolus vulgaris: chloroplast [Hu 2020]
Source tissue in Phaseolus vulgaris: pod [Hu 2020]
Variants in Phaseolus vulgaris: M729G (a naturally occuring green pod mutant) [Hu 2020]; M729Y (a naturally occuring yellow pod mutant) [Hu 2020]; two green pod mutant lines (M693 and M756) and one mutant line (M729) whose pod color is segregated (yellow pod named M729Y and green pod named M729G) are selected. During pod development, the genes for chlorophyll synthesis, e.g. as HEMC (Phvul.002G034500), glutamyl transfer RNA (tRNA) reductase (HEMA, Phvul.002G216100), CHLI (Phvul.003G057600, Phvul.006G178400), and POR (Phvul.005G083700, Phvul.011G148900), are decreasing throughout in the wild-type, whereas the genes for chlorophyll synthesis in the green pod mutant increased slightly from GP-2 to GP-5 and thereafter decreased. In particular, the transcription of POR (Phvul.005G083700) shows the opposite pattern when the pods extend from 2 to 5 cm, which is increased in the green pod mutant but decreased steeply in wild-type [Hu 2020]
Oxidation stability in Phaseolus vulgaris: RCC reductase is sensitive towards oxygen, in vitro primary fluorescent chlorophyll catabolite formation from red chlorophyll catabolite occurs only under anoxic conditions [Hoertensteiner 1999]
Cloning in Phaseolus vulgaris: transcriptome analysis and real-time quantitative PCR enzyme expression analysis in wild-type and mutant lines [Hu 2020]
Names used in Phaseolus vulgaris: RCC reductase [Hoertensteiner 1999]; PHAVU_008G280300g [Hu 2020]

Protein in Arabidopsis sp.: studied in [Hörtensteiner 2006, Mach 2001]
Natural substrates and products in Arabidopsis sp.: with Arabidopsis RCCR, the C1 isomer pFCC-1 is formed. RCCR could be required to mediate an efficient interaction between red chlorophyll catabolite (still bound to pheophorbide a oxygenase) and ferredoxin, thereby enabling a fast, regio-, and stereoselective reduction to blue-fluorescing intermediate [Hörtensteiner 2006]; cell death gene ACD2 encodes red chlorophyll catabolite reductase and suppresses the spread of disease symptoms [Mach 2001]
Cofactors in Arabidopsis sp.: Ferredoxin (the enzyme is ferredoxin dependent, but appears to lack a metal or flavin cofactor, indicating that electrons are directly transferred from ferredoxin to RCC) [Hörtensteiner 2006]
Localisation in Arabidopsis sp.: chloroplast (soluble protein of chloroplasts, in young Arabidopsis seedlings also associated with mitochondria) [Hörtensteiner 2006]; mitochondrion (soluble protein of chloroplasts, in young Arabidopsis seedlings also associated with mitochondria) [Hörtensteiner 2006]; chloroplast [Mach 2001]; mitochondrion [Mach 2001]
Source tissue in Arabidopsis sp.: seedling [Hörtensteiner 2006]; leaf [Mach 2001]
Variants in Arabidopsis sp.: chimeric RCCRs composed of portions of the Arabidopsis and the tomato proteins are expressed in Escherichia coli [Hörtensteiner 2006]; V218V (mutation changes the specificity of the protein from pFCC-1 (C1 isomers of pFCC) to pFCC-2 (C1 isomers of pFCC) production) [Hörtensteiner 2006]
Cloning in Arabidopsis sp.: chimeric RCCRs composed of portions of the Arabidopsis and the tomato proteins are expressed in Escherichia coli [Hörtensteiner 2006]; overexpression of ACD2 protein makes the plants tolerant but not resistant to bacterial infection [Mach 2001]
Application in Arabidopsis sp.: agriculture (economically important plants overexpressing ACD2 might also show increased tolerance to pathogens and might be useful for increasing crop yields) [Mach 2001]
Names used in Arabidopsis sp.: RCC reductase [Hörtensteiner 2006]; RCCR [Hörtensteiner 2006]; red Chl catabolite reductase [Hörtensteiner 2006]; ACD2 protein [Mach 2001]

Protein in Auxenochlorella protothecoides: studied in [Hörtensteiner 2000]; gene RCCR [Hoertensteiner 1999]
Reaction and mechanism in Auxenochlorella protothecoides: primary fluorescent chlorophyll catabolite + 2 oxidized ferredoxin [iron-sulfur] cluster = red chlorophyll catabolite + 2 reduced ferredoxin [iron-sulfur] cluster + 2 H+ (reaction pathway overview) [Hoertensteiner 1999]
Natural substrates and products in Auxenochlorella protothecoides: red chlorophyll catabolite + 2 reduced ferredoxin [iron-sulfur] cluster + 2 H+ -> primary fluorescent chlorophyll catabolite + 2 oxidized ferredoxin [iron-sulfur] cluster [Hörtensteiner 2000]; in pFCC-1 of Brassica napus as well as in Chlorella protothecoides 18O is only found in the formyl group of pyrrole B, and the respective enzymes are monooxygenases. The lactam oxygen in pyrrole A is most probably derived from H2O [Hoertensteiner 1999]; red chlorophyll catabolite + 2 reduced ferredoxin [iron-sulfur] cluster + 2 H+ -> primary fluorescent chlorophyll catabolite + 2 oxidized ferredoxin [iron-sulfur] cluster (in Chlorella, the release of red pigments is correlated with the loss of chlorophyll only if the cells are kept in the dark. These pigments are neither produced in light-grown cells nor in the dark if a source of nitrogen is provided) [Hoertensteiner 1999]
Substrates and products in Auxenochlorella protothecoides: when heterologous combinations of PaO and RCCR are tested, the type of primary fluorescent chlorophyll catabolite turns out to be invariably determined by the source of RCCR, i.e. the slightly more polar pFCC-1 or the less polar pFCC-2 [Hörtensteiner 2000]; red chlorophyll catabolite + 2 reduced ferredoxin [iron-sulfur] cluster + 2 H+ -> primary fluorescent chlorophyll catabolite + 2 oxidized ferredoxin [iron-sulfur] cluster (two atoms of oxygen are introduced into RCC, pFCC-1 and the corresponding red catabolites of Chlorella protothecoides and production of pFCC-1 from Pheide a requires dioxygen) [Hoertensteiner 1999]
Cofactors in Auxenochlorella protothecoides: Ferredoxin [Hörtensteiner 2000, Hoertensteiner 1999]
Metals and ions in Auxenochlorella protothecoides: Fe2+ (in iron sulfur cluster) [Hoertensteiner 1999]; iron sulfur cluster [Hoertensteiner 1999]
Function in Auxenochlorella protothecoides: evolution (in chlorophyll breakdown, the basic mechanism of macrocycle cleavage appears to be the same in green algae and in angiosperms) [Hörtensteiner 2000]; metabolism (the oxygenase catalyzing porphyrin cleavage is a monooxygenase. In Chlorella, a mechanism with intermediary formation of a C4:C5 epoxide and subsequent hydrolytic cleavage and prototropic rearrangements has been proposed. Thereby, the second rearrangement at C10 has been demonstrated to be highly stereoselective. Two atoms of oxygen are introduced into RCC, pFCC-1 and the corresponding red catabolites of Chlorella protothecoides and production of pFCC-1 from Pheide a requires dioxygen. After hydroxylation and additional species-specific modifications, in Chlorella, the final degradation products of chlorophyll are excreted into the surrounding medium, whereas in higher plants they are deposited in the vacuoles of mesophyll cells. Occurrence of catabolites of both Chl a and b in Chlorella. In Chlorella porphyrin cleavage does not require the joint action of a monooxygenase and a reductase as is the case in higher plants) [Hoertensteiner 1999]
Localisation in Auxenochlorella protothecoides: chloroplast [Hörtensteiner 2000]
Source tissue in Auxenochlorella protothecoides: cell culture [Hörtensteiner 2000]; in Chlorella, the release of red pigments is correlated with the loss of chlorophyll only if the cells are kept in the dark. These pigments are neither produced in light-grown cells nor in the dark if a source of nitrogen is provided [Hoertensteiner 1999]
Names used in Auxenochlorella protothecoides: RCC reductase [Hörtensteiner 2000, Hoertensteiner 1999]

References:
[Hörtensteiner 2006] Hörtensteiner, S. Chlorophyll degradation during senescence (2006), Annu. Rev. Plant Biol., 57, 55-77.
[Hörtensteiner 1998] Hörtensteiner, S.; Wüthrich, K.L.; Matile, P.; Ongania, K.H.; Kräutler, B. The key step in chlorophyll breakdown in higher plants. Cleavage of pheophorbide a macrocycle by a monooxygenase (1998), J. Biol. Chem., 273, 15335-15339.
[Hörtensteiner 2000] Hörtensteiner, S.; Rodoni, S.; Schellenberg, M.; Vicentini, F.; Nandi, O.I.; Qui, Y.L.; Matile, P. Evolution of chlorophyll degradation: the significance of RCC reductase (2000), Plant Biol., 2, 63-67.
[Rodoni 1997a] Rodoni, S.; Mühlecker, W.; Anderl, M.; Kräutler, B.; Moser, D.; Thomas, H.; Matile, P.; Hörtensteiner, S. Chlorophyll breakdown in senescent chloroplasts (cleavage of pheophorbide a in two enzymic steps) (1997), Plant Physiol., 115, 669-676.
[Mach 2001] Mach, J.M.; Castillo, A.R.; Hoogstraten, R.; Greenberg, J.T. The Arabidopsis-accelerated cell death gene ACD2 encodes red chlorophyll catabolite reductase and suppresses the spread of disease symptoms (2001), Proc. Natl. Acad. Sci. USA, 98, 771-776.
[Hoertensteiner 1999] Hoertensteiner, S. Chlorophyll breakdown in higher plants and algae (1999), Cell. Mol. Life Sci., 56, 330-347.
[Xiao 2015] Xiao, H.J.; Jin, J.H.; Chai, W.G.; Gong, Z.H. Cloning and expression analysis of pepper chlorophyll catabolite reductase gene CaRCCR (2015), Genet. Mol. Res., 14, 368-379.
[Muehlecker 2000] Muehlecker, W.; Kraeutler, B.; Moser, D.; Matile, P.; Hoertensteiner, S. Breakdown of chlorophyll: A fluorescent chlorophyll catabolite from sweet pepper (Capsicum annuum) (2000), Helv. Chim. Acta, 83, 278-286.
[Hoertensteiner 2000] Hoertensteiner, S.; Kraeutler, B. Chlorophyll breakdown in oilseed rape (2000), Photosynth. Res., 64, 137-146.
[Hu 2020] Hu, B.; Zhu, J.; Wu, H.; Xu, K.; Zhai, H.; Guo, N.; Gao, Y.; Yang, J.; Zhu, D.; Xia, Z. Enhanced chlorophyll degradation triggers the pod degreening of Golden Hook, a special ecotype in common bean (Phaseolus vulgaris L.) (2020), Front. Genet., 11, 570816 .
[Wei 2019] Wei, F.; Fu, M.; Li, J.; Yang, X.; Chen, Q.; Tian, S. Chlorine dioxide delays the reddening of postharvest green peppers by affecting the chlorophyll degradation and carotenoid synthesis pathways (2019), Postharvest Biol. Technol., 156, 110939 .
[Du 2021] Du, Y.; Jin, T.; Zhao, H.; Han, C.; Sun, F.; Chen, Q.; Yue, F.; Luo, Z.; Fu, M. Synergistic inhibitory effect of 1-methylcyclopropene (1-MCP) and chlorine dioxide (ClO2) treatment on chlorophyll degradation of green pepper fruit during storage (2021), Postharvest Biol. Technol., 171, 111363 .